# HTH-type transcriptional regulator EbgR (ebgR, b3075, UniProt P06846)

Organism: Escherichia coli K-12 MG1655
General function: transcription, DNA-templated
Specific function: Repressor for beta galactosidase alpha and beta subunits (ebgA and ebgC). Binds lactose as an inducer.

## Gene Ontology
Function: DNA binding; negative regulation of transcription, DNA-templated; sequence-specific DNA binding transcription factor activity; transcription, DNA-templated